# L-glutamate:coenzyme F420-1 ligase (GDP-forming)
KEGG reaction R09400

Equation:
Coenzyme F420-1 + GTP + L-Glutamate <=> Coenzyme F420 + GDP + Orthophosphate

Compounds:
- Orthophosphate (C00009, H3PO4)
- L-Glutamate (C00025, C5H9NO4)
- GDP (C00035, C10H15N5O11P2)
- GTP (C00044, C10H16N5O14P3)
- Coenzyme F420 (C00876, C29H36N5O18P)
- Coenzyme F420-1 (C19152, C24H29N4O15P)

Substrate-product pairs:
- GDP / GTP (RC00002)
- L-Glutamate / Coenzyme F420 (RC00064)
- Coenzyme F420 / Coenzyme F420-1 (RC00090)

Pathways:
- Methane metabolism (map00680)
- Metabolic pathways (map01100)
- Microbial metabolism in diverse environments (map01120)
- Biosynthesis of cofactors (map01240)

Modules:
- F420 biosynthesis, archaea (M00378)

Enzymes:
- coenzyme F420-1:gamma-L-glutamate ligase (EC 6.3.2.34)

Orthologs:
- coenzyme F420-0:L-glutamate ligase / coenzyme F420-1:gamma-L-glutamate ligase (cofE, K12234)
- dehydro coenzyme F420 reductase / coenzyme F420-0:L-glutamate ligase / coenzyme F420-1:gamma-L-glutamate ligase (fbiB, K24998)
